One subsystem of iJN678, a genome-scale metabolic model of Synechocystis sp. PCC 6803: 48 reactions and 47 genes.

reaction | equation | compartment | EC | gene rule | PMID
Glutamyl-tRNA reductase | L-Glutamyl-tRNA(Glu) + H+ + NADPH => L-Glutamate 1-semialdehyde + NADP+ + TRNA (Glu) | cytosol | 1.2.1.70 | hemA | -
Glutamate-1-semialdehyde aminotransferase | L-Glutamate 1-semialdehyde => 5-Amino-4-oxopentanoate | cytosol | 5.4.3.8 | hemL | -
Porphobilinogen synthase | 2 5-Amino-4-oxopentanoate => 2 H2O + H+ + Porphobilinogen | cytosol | 4.2.1.24 | hemB | -
Hydroxymethylbilane synthase | H2O + 4 Porphobilinogen => Hydroxymethylbilane + 4 Ammonium | cytosol | 2.5.1.61, 4.3.1.8 | hemC | -
Uroporphyrinogen-III synthase | Hydroxymethylbilane => H2O + Uroporphyrinogen III | cytosol | 4.2.1.75 | hemD | -
Uroporphyrinogen methyltransferase | 2 S-Adenosyl-L-methionine + Uroporphyrinogen III => 2 S-Adenosyl-L-homocysteine + Dihydrosirohydrochlorin + H+ | cytosol | 2.1.1.107 | cysG | -
Precorrin-2 C20-methyltransferase | S-Adenosyl-L-methionine + Dihydrosirohydrochlorin => S-Adenosyl-L-homocysteine + H+ + Precorrin 3 A | cytosol | 2.1.1.130 | cbiL | -
Precorrin 3A + Oxygen <=> Precorrin 3B | H+ + 0.5 O2 + Precorrin 3 A => Precorrin 3B | cytosol | - | - | -
Precorrin-3B C17-methyltransferase | S-Adenosyl-L-methionine + Precorrin 3B => S-Adenosyl-L-homocysteine + 3 H+ + Precorrin 4 | cytosol | 2.1.1.131 | cbiH | -
Precorrin-4 C11-methyltransferase | S-Adenosyl-L-methionine + Precorrin 4 => S-Adenosyl-L-homocysteine + H+ + Precorrin 5 | cytosol | 2.1.1.133 | cbiF | -
Precorrin 5 <=> Precorrin 6X | S-Adenosyl-L-methionine + H2O + Precorrin 5 => Acetate + S-Adenosyl-L-homocysteine + H+ + Precorrin 6A | cytosol | 2.1.1.152 | - | -
Precorrin-6A reductase | H+ + NADPH + Precorrin 6A => NADP+ + Precorrin 6B | cytosol | 1.3.1.54 | slr0252 | -
Precorrin-6Y C5,15-methyltransferase (decarboxylating) | 2 S-Adenosyl-L-methionine + Precorrin 6B => 2 S-Adenosyl-L-homocysteine + CO2 + 2 H+ + Precorrin 8 | cytosol | 2.1.1.132 | cbiE | -
Precorrin-8X methylmutase | H+ + Precorrin 8 => Hydrogenobyrinate | cytosol | 5.4.99.61 | merR or cbiC or slr1467 | -
Hydrogenobyrinate  <=> Hydrogenobyrinate a,c diamide | 2 ATP + Reduced ferredoxin + 2 L-Glutamine + H2O + Hydrogenobyrinate => 2 ADP + Oxidized ferredoxin + 2 L-Glutamate + H+ + Hydrogenobyrinate a,c diamide + Diphosphate | cytosol | - | cbiA | -
Cobaltochelatase | ATP + Co2+ + H2O + Hydrogenobyrinate a,c diamide => ADP + Cob(II)yrinate a,c diamide + 2 H+ + Phosphate | cytosol | 6.6.1.2 | cobN | -
Cob(II)yrinic acid a,c-diamide reductase | 2 Cob(II)yrinate a,c diamide + NADH => 2 Cob(I)yrinate a,c diamide + H+ + NAD+ | cytosol | - | - | -
Cob(I)yrinic acid a,c-diamide adenosyltransferase | ATP + Cob(I)yrinate a,c diamide + H+ => Adenosyl cobyrinate diamide + Inorganic triphosphate | cytosol | 2.5.1.17 | cobA | -
Adenosylcobyric acid synthase (glutamine-hydrolysing) | Adenosyl cobyrinate diamide + 4 ATP + 4 L-Glutamine + 4 H2O => Adenosyl-cobyric acid + 4 ADP + 4 L-Glutamate + 4 H+ + 4 Phosphate | cytosol | 6.3.5.10 | cbiP | -
Adenosylcobinamide-phosphate synthase | Adenosyl-cobyric acid + 1-Aminopropan-2-ol + ATP => Adenosyl cobinamide + ADP + H+ + Phosphate | cytosol | 6.3.1.10 | cbiB | -
Adenosylcobinamide-phosphate synthase | Adenosyl-cobyric acid + D-1-Aminopropan-2-ol O-phosphate + ATP => Adenosyl cobinamide phosphate + ADP + H+ + Phosphate | cytosol | 6.3.1.10 | cbiB | -
Adenosyl cobinamide phosphate guanyltransferase | Adenosyl cobinamide phosphate + GTP + H+ => Adenosine-GDP-cobinamide + Diphosphate | cytosol | 2.7.7.62 | cobU | -
Adenosylcobalamin 5'-phosphate synthase | Adenosine-GDP-cobinamide + N1-(alpha-D-ribosyl)-5,6-dimethylbenzimidazole => Adenosylcobalamin + GMP + H+ | cytosol | 2.7.8.26 | slr0636 | -
Uroporphyrinogen decarboxylase (uroporphyrinogen III) | 4 H+ + Uroporphyrinogen III => 4 CO2 + Coproporphyrinogen III | cytosol | 4.1.1.37 | hemE | -
Coproporphyrinogen oxidase (O2 required) | Coproporphyrinogen III + 2 H+ + O2 => 2 CO2 + 2 H2O + Protoporphyrinogen IX | cytosol | 1.3.3.3 | hemF | -
Protoporphyrinogen oxidase (aerobic) | 1.5 O2 + Protoporphyrinogen IX => 3 H2O + Protoporphyrin | cytosol | 1.3.3.4 | slr1790 | -
Ferrochelatase | Fe2+ + Protoporphyrin => 2 H+ + Protoheme | cytosol | 4.99.1.1 | hemH | -
Heme O synthase | Farnesyl diphosphate + H2O + Protoheme => Heme O + Diphosphate | cytosol | 2.5.1.- | ctaB | -
Heme A synthase | H2O + Heme O => 4 H+ + Heme A C49H55FeN4O6 | cytosol | 1.3 | sll1898 | -
Heme oxygenase 1 | 5 H+ + 3 NADPH + 3 O2 + Protoheme => Biliverdin cytosol + Carbon monoxide + Fe2+ + 3 H2O + 3 NADP+ | cytosol | 1.14.99.3 | ho1 or ho2 | -
Nad(p)h biliverdin reductase | Biliverdin cytosol + H+ + NADPH => Bilirubin cytosol + NADP+ | cytosol | 1.3.1.24 | bvdR | -
Mg-protoporphyrin IX magnesium-lyase | ATP + H2O + Magnesium + Protoporphyrin <=> ADP + 3 H+ + Magnesium protoporphyrin + Phosphate | cytosol | 6.6.1.1 | chlI and chlH and chlD | -
S-adenosyl-L-methionine magnesium-protoporphyrin-IX O-methyltransferase | S-Adenosyl-L-methionine + Magnesium protoporphyrin => S-Adenosyl-L-homocysteine + Magnesium protoporphyrin monomethyl ester | cytosol | 2.1.1.11 | chlM | -
magnesium-protoporphyrin-IX 13-monomethyl ester,NADPH oxygen oxidoreductase (hydroxylating) | H+ + Magnesium protoporphyrin monomethyl ester + NADPH + O2 => H2O + 13(1)-Hydroxy-magnesium-protoporphyrin IX 13-monomethyl ester + NADP+ | cytosol | 1.14.13.81 | sll1214 or AT103 | -
Magnesium-protoporphyrin-IX 13-monomethyl ester,NADPH oxygen oxidoreductase (hydroxylating) | H+ + 13(1)-Hydroxy-magnesium-protoporphyrin IX 13-monomethyl ester + NADPH + O2 => 2 H2O + NADP+ + 13(1)-Oxo-magnesium-protoporphyrin IX 13-monomethyl ester | cytosol | 1.14.13.81 | sll1214 or AT103 | -
Magnesium-protoporphyrin-IX 13-monomethyl ester NADPH oxygen oxidoreductase (hydroxylating) | H+ + NADPH + O2 + 13(1)-Oxo-magnesium-protoporphyrin IX 13-monomethyl ester => Divinylprotochlorophyllide + 2 H2O + NADP+ | cytosol | 1.14.13.81 | sll1214 or AT103 | -
Divinyl protochlorophyllide a 8-vinyl-reductase | Divinylprotochlorophyllide + H+ + NADPH => NADP+ + Protochlorophyllide | cytosol | 1.3.1.75 | - | -
Protochlorophyllide oxidoreductase | H+ + NADPH + Protochlorophyllide => Chlorophyllide a + NADP+ | cytosol | 1.3.1.33 | (chlL and chlN and chlB) or pcr | -
Chlorophyll a synthase | Chlorophyllide a + H+ + Phytyl diphosphate => Chlorophyll a + Diphosphate | cytosol | 2.5.1.62 | chlG | -
magnesium-protoporphyrin-IX 13-monomethyl ester,NADPH | NADP+ + 13(1)-Oxo-magnesium-protoporphyrin IX 13-monomethyl ester => Divinylprotochlorophyllide + H+ + NADPH | cytosol | - | bchE | -
Magnesium-protoporphyrin-IX 13-monomethyl ester,NADPH | 13(1)-Hydroxy-magnesium-protoporphyrin IX 13-monomethyl ester + NADP+ => H+ + NADPH + 13(1)-Oxo-magnesium-protoporphyrin IX 13-monomethyl ester | cytosol | - | bchE | -
magnesium-protoporphyrin-IX 13-monomethyl ester,NADPH h2o oxidoreductase (hydroxylating) | H2O + Magnesium protoporphyrin monomethyl ester + NADP+ => H+ + 13(1)-Hydroxy-magnesium-protoporphyrin IX 13-monomethyl ester + NADPH | cytosol | - | bchE | -
Oxygen Independent coproporphyrinogen-III oxidase | 2 S-Adenosyl-L-methionine + Coproporphyrinogen III => 2 CO2 + 2 5'-Deoxyadenosine + 2 L-Methionine + Protoporphyrinogen IX | cytosol | 1.3.98.3, 1.3.99.22 | hemN or hemN | -
Aminomethyltransferase | 5-Formyltetrahydrofolate + H+ <=> H2O + 5,10-Methenyltetrahydrofolate | cytosol | 2.1.2.10 | gcvT | -
Octaprenyl-hydroxybenzoate decarboxylase | 3-Octaprenyl-4-hydroxybenzoate + H+ => 2-Octaprenylphenol + CO2 | cytosol | 4.1.1.98 | sll0936 or ubiX | -
L threonine kinase | ATP + L-Threonine => ADP + H+ + L-Threonine O-3-phosphate | cytosol | 2.7.1.177 | - | -
L threonine phosphate decarboxylase | H+ + L-Threonine O-3-phosphate => D-1-Aminopropan-2-ol O-phosphate + CO2 | cytosol | 4.1.1.81 | hisC | -
Uroporphyrinogen decarboxylase (uroporphyrinogen I) | 4 H+ + Uroporphyrinogen I => 4 CO2 + Coproporphyrinogen I | cytosol | 4.1.1.37 | hemE | -

Subsystem: Porphyrin and chlorophyll metabolism